mangostin
Rattus norvegicus, Comparative Toxicogenomics Database, MeSH C021053

Interactions in context:
- mangostin inhibits the reaction [Isoproterenol results in increased expression of PTGS2 protein] (PMID 18424012)
- mangostin inhibits the reaction [Isoproterenol results in increased expression of TNF protein] (PMID 18424012)

Effects on cell and tissue processes:
- mangostin results in increased cardiac muscle cell contraction, in Myocytes, Cardiac, Cells, Cultured (PMID 28590578)
- mangostin inhibits the reaction [Adenosine Diphosphate results in increased cell aggregation], in Blood Platelets (PMID 26343955)
- mangostin inhibits the reaction [F2 protein results in increased cell aggregation], in Blood Platelets (PMID 26343955)
- mangostin results in decreased negative regulation of cytosolic calcium ion concentration, in Myocytes, Cardiac, Cells, Cultured (PMID 28590578)
- mangostin results in increased negative regulation of the force of heart contraction, in Heart (PMID 28590578)
- mangostin results in increased positive regulation of heart rate, in Heart (PMID 28590578)
- mangostin results in decreased positive regulation of relaxation of cardiac muscle, in Myocytes, Cardiac, Cells, Cultured (PMID 28590578)
